Neuronal insulin signaling and brain structure in non-demented older adults: The ARIC Study
Neuronal insulin signaling and brain structure in non-demented older adults: The ARIC Study. Keenan A. Walker, et al. Neurobiol Aging. ;97:65-72. PMC7736127, F1

(A) Study inclusion and exclusion criteria. (B) A biological representation of the components of the insulin signaling pathway relevant to the current analyses. Spearman correlations between proximal signaling proteins of interest are provided in yellow boxes. a From the Washington County study site, 96 participants with available plasma specimens, Aβ PET data, and MRI data were initially selected. Four additional participants with available plasma specimens and MRI data were also randomly selected. From this group of 100 plasma specimens, 12 specimens were used for exploratory analyses of other nEV proteins and thus excluded from the current study. Figure created with BioRender.com.

Possible Homo sapiens genes, matched automatically to the figure's text: IGF1, GSK3B, IRS1
